Text mining of the figure suggests these Homo sapiens genes: MCU, PLN, CAV1, CAV2, HRC, CAV3, TNC, TFEB, TRDN, BCR, PI3, ICAM3, ITGAL, ITGB2, ITGAM, ICAM2, OCLN, CD40, JAM2, PECAM1, ITGA4, ITGB1, ESAM, ITGA9, CDH5, CXCL1, CXCL5, CD99, CXCL6, CXCR1, ITGB7, CXCL8, SELL, CXCL2, CD34, CXCL3, CXCR2, SELP, GLG1, SELE, CXCL9, CXCR3, CXCL10, CXCL11, CD226, PVR, CXCL13, CXCR5, CXCR4, CXCL12, CD2, CD58, CXCL16, CXCR6

Caption: Pathways significantly affected by shear stress in HBMECs(A) Effects of physiological shear stress (1.5 dyne/cm2) on calcium channel pathway signaling, as identified by mRNA-sequencing.(B) Effects of shear stress on genes encoding tight junction components.(C) Effect of shear stress on complement and coagulation cascade pathways.(D) Effects of shear stress on leukocyte transmigration signaling.(E) Effect of shear stress on CXC subfamily signaling
Paper: Distinct brain and lung endothelial miRNA/mRNA profiles after exposure to Plasmodium falciparum-infected red blood cells. Nahla Galal Metwally, et al. iScience. 2024 Nov 15;27(11). PMC11576406, F4
Pathway figure: Pathways significantly affected by shear stress in HBMECs(A) Effects of physiological shear stress (1
